CellML model: A mathematical model of fatigue in skeletal muscle force contraction

Publication: PMID 18080210

This cellML model is known to run in OpenCell, JSIM and COR to recreate the published results. The units have been checked in COR and they are consistent in as much as they are known to be equivalent. This particular version of the CellML model represents fast twitch muscle.
Abstract: The ability for muscle to repeatedly generate force is limited by fatigue. The cellular mechanisms behind muscle fatigue are complex and potentially include breakdown at many points along the excitation
The original paper reference is cited below:
A mathematical model of fatigue in skeletal muscle force contraction, Paul R. Shorten, Paul OJournal of Muscle Research and Cell Motility, 28, 293-313. PubMed ID: 18080210

Component wal_environment
  values: C_m = 1 microF per cm2, gam = 4.8, R_a = 150 ohm cm2, tsi = 1e-06 centi metre, tsi2 = 0.0025 centi metre, tsi3 = 0.0005 centi metre, FF = 96485 C per mol, tau_K = 350 millisecond, tau_Na = 350 millisecond, f_T = 0.0032, tau_K2 = 21875 millisecond, tau_K3 = 21875 millisecond, tau_Na2 = 21875 millisecond, I_K_rest = 1.02 microA per cm2, I_Na_rest = -1.29 microA per cm2, alpha_h_bar = 0.0081 per millisecond, alpha_m_bar = 0.288 per millisecond per millivolt, alpha_n_bar = 0.0131 per millisecond per millivolt, beta_h_bar = 4.38 per millisecond, beta_m_bar = 1.38 per millisecond, beta_n_bar = 0.067 per millisecond, V_m = -46 millivolt, V_n = -40 millivolt, V_h = -45 millivolt, V_a = 70 millivolt, V_S_inf = -78 millivolt, V_h_K_inf = -40 millivolt, A_a = 150 millivolt, A_S_inf = 5.8 millivolt, A_h_K_inf = 7.5 millivolt, K_alpha_h = 14.7 millivolt, K_beta_h = 9 millivolt, K_alpha_m = 10 millivolt, K_alpha_n = 7 millivolt, K_beta_m = 18 millivolt, K_beta_n = 40 millivolt, RR = 8314.41 milliJ per degreeK per mol, TT = 293 degreeK, g_Cl_bar = 19.65 milliS per cm2, g_K_bar = 64.8 milliS per cm2, g_Na_bar = 804 milliS per cm2, G_K = 11.1 milliS per cm2, del = 0.4, K_K = 950 milliM2, K_S = 1 milliM2, K_m_K = 1 milliM, K_m_Na = 13 milliM, S_i = 10 milliM, J_NaK_bar = 0.00175 micro mol per cm2 per second, V_tau = 90 millivolt, vS = -79.0006 millivolt, vT = -79.0006 millivolt, K_t = 10.5759 milliM, K_i = 150.69 milliM, K_e = 6.87573 milliM, K_b = 6.87573 milliM, Na_i = 9.75389 milliM, Na_t = 142.892 milliM, Na_e = 147.572 milliM, eta_Cl = 0.1, eta_IR = 1, eta_DR = 0.45, eta_Na = 0.1, eta_NaK = 0.1, stim_start = 0 millisecond, stim_end = 100000 millisecond, stim_period = 10 millisecond, stim_duration = 0.5 millisecond, stim_amplitude = 750 microA per cm2
  I_T = 1000 / 1 * (vS - vT) / R_a
  d(vS)/dtime = (-(I_ionic_s + I_T)) / C_m
  d(vT)/dtime = (-(I_ionic_t - I_T / gam)) / C_m
  I_ionic_s = I_Cl + I_IR + I_DR + I_Na + I_NaK + I_Ca + I_bCa + I_NaCa + I_pCa + -I_HH
  I_ionic_t = I_Cl_t + I_IR_t + I_DR_t + I_Na_t + I_NaK_t + I_Ca_t + I_bCa_t + I_NaCa_t + I_pCa_t
  d(K_i)/dtime = 1 * ((-f_T) * (I_IR_t + I_DR_t + I_K_rest + (-2) * I_NaK_t) / (1000 / 1 * FF * tsi) - (I_IR + I_DR + I_K_rest + (-2) * I_NaK) / (1000 / 1 * FF * tsi2))
  d(K_t)/dtime = 1 * ((I_IR_t + I_DR_t + I_K_rest + (-2) * I_NaK_t) / (1000 / 1 * FF * tsi) - (K_t - K_e) / tau_K)
  d(K_e)/dtime = 1 * ((I_IR + I_DR + I_K_rest + (-2) * I_NaK) / (1000 / 1 * FF * tsi3) + (K_t - K_e) / tau_K2 + (K_b - K_e) / tau_K3)
  d(Na_i)/dtime = (-f_T) * (I_Na_t + I_Na_rest + 3 * I_NaK_t) / (1000 / 1 * FF * tsi) - (I_Na + I_Na_rest + 3 * I_NaK) / (1000 / 1 * FF * tsi2)
  d(Na_t)/dtime = (I_Na_t + I_Na_rest + 3 * I_NaK_t) / (1000 / 1 * FF * tsi) - (Na_t - Na_e) / tau_Na
  d(Na_e)/dtime = (I_Na + I_Na_rest + 3 * I_NaK) / (1000 / 1 * FF * tsi3) + (Na_t - Na_e) / tau_Na2
  E_K = RR * TT / FF * ln(K_e / K_i)
  E_K_t = RR * TT / FF * ln(K_t / K_i)
  Cl_i = 156.5 / (5 + exp((-FF) * E_K / (RR * TT)))
  Cl_o = 156.5 - 5 * Cl_i
  Cl_i_t = 156.5 / (5 + exp((-FF) * E_K_t / (RR * TT)))
  Cl_o_t = 156.5 - 5 * Cl_i_t
  J_K = vS * (K_i - K_e * exp((-1) * FF * vS / (RR * TT))) / (1 - exp((-1) * FF * vS / (RR * TT)))
  J_K_t = vT * (K_i - K_t * exp((-1) * FF * vT / (RR * TT))) / (1 - exp((-1) * FF * vT / (RR * TT)))
  I_HH = {stim_amplitude if time >= stim_start and time <= stim_end and time - stim_start - floor((time - stim_start) / stim_period) * stim_period <= stim_duration; otherwise 0}
Component sarco_Cl_channel
  a = 1 / (1 + exp((vS - V_a) / A_a))
  J_Cl = vS * (Cl_i - Cl_o * exp(FF * vS / (RR * TT))) / (1 - exp(FF * vS / (RR * TT)))
  g_Cl = g_Cl_bar * a^4
  I_Cl = g_Cl * J_Cl / 45
Component sarco_IR_channel
  K_R = K_e * exp((-del) * E_K * FF / (RR * TT))
  g_IR_bar = G_K * K_R^2 / (K_K + K_R^2)
  y = 1 - (1 + K_S * (1 + K_R^2 / K_K) / (S_i^2 * exp(2 * (1 - del) * vS * FF / (RR * TT))))^(-1)
  g_IR = g_IR_bar * y
  Piecewise_Val = {1 if J_K > 0; otherwise 0}
  I_IR = g_IR * Piecewise_Val * J_K / 50
Component sarco_DR_channel
  values: n = 0.0108657, h_K = 0.993341
  alpha_n = alpha_n_bar * (vS - V_n) / (1 - exp((-(vS - V_n)) / K_alpha_n))
  beta_n = beta_n_bar * exp((-(vS - V_n)) / K_beta_n)
  h_K_inf = 1 / (1 + exp((vS - V_h_K_inf) / A_h_K_inf))
  tau_h_K = 1000 * exp((-(vS + 40)) / 25.75)
  d(n)/dtime = alpha_n * (1 - n) - beta_n * n
  d(h_K)/dtime = (h_K_inf - h_K) / tau_h_K
  g_DR = g_K_bar * n^4 * h_K
  I_DR = g_DR * J_K / 50
Component sarco_Na_channel
  values: m = 0.0404575, h = 0.455242, S = 0.540748
  alpha_h = alpha_h_bar * exp((-(vS - V_h)) / K_alpha_h)
  beta_h = beta_h_bar / (1 + exp((-(vS - V_h)) / K_beta_h))
  alpha_m = alpha_m_bar * (vS - V_m) / (1 - exp((-(vS - V_m)) / K_alpha_m))
  beta_m = beta_m_bar * exp((-(vS - V_m)) / K_beta_m)
  S_inf = 1 / (1 + exp((vS - V_S_inf) / A_S_inf))
  tau_S = 8571 / (0.2 + 5.65 * ((vS + V_tau) / 100)^2)
  J_Na = vS * (Na_i - Na_e * exp((-1) * FF * vS / (RR * TT))) / (1 - exp((-1) * FF * vS / (RR * TT)))
  d(m)/dtime = alpha_m * (1 - m) - beta_m * m
  d(h)/dtime = alpha_h * (1 - h) - beta_h * h
  d(S)/dtime = (S_inf - S) / tau_S
  g_Na = g_Na_bar * m^3 * h * S
  I_Na = g_Na * J_Na / 75
Component sarco_NaK_channel
  sig = 1 / 7 * (exp(Na_e / 67.3) - 1)
  f1 = (1 + 0.12 * exp((-0.1) * vS * FF / (RR * TT)) + 0.04 * sig * exp((-vS) * FF / (RR * TT)))^(-1)
  I_NaK_bar = FF * J_NaK_bar / ((1 + K_m_K / K_e)^2 * (1 + K_m_Na / Na_i)^3)
  I_NaK = I_NaK_bar * f1
Component sarco_Ca_channel
  values: g_Ca0 = 0 milliS per cm2, E_Ca = 50 millivolt, d = 0.00804834, S = 70 millivolt
  d_infinity = 1 / (1 + exp((-24.6 - vS) / 11.3))
  tau_d = 80 * 1 / cosh((-0.031) * (vS + 37.1))
  alpha_d = d_infinity / tau_d
  beta_d = (1 - d_infinity) / tau_d
  d(d)/dtime = alpha_d * (1 - d) - beta_d * d
  f_inf = 1 / (1 + exp((vS + S) / 7))
  g_Ca = 1.25 * g_Ca0 * vS * 1 / (exp(0.117 * vS) - 1)
  I_Ca = g_Ca * d^2 * f_inf * (vS - E_Ca)
Component sarco_Ca_background
  values: g_bca = 0 milliS per cm2
  I_bCa = g_bca * (vS - E_Ca)
Component sarco_Na_Ca_exchanger
  values: k_NaCa = 0 microA per cm2, n_NaCa = 3, d_NaCa = 0, gamma = 0.2, Ca_o = 2 milliM
  I_NaCa = k_NaCa * (exp(gamma * (n_NaCa - 2) * vS * FF / (RR * TT)) * Na_i^n_NaCa * Ca_o - exp((gamma - 1) * (n_NaCa - 2) * vS * FF / (RR * TT)) * Na_e^n_NaCa * Ca_2 / 1000) / ((1 + d_NaCa * (Ca_2 / 1000 * Na_e^n_NaCa + Ca_o * Na_i^n_NaCa)) * (1 + Ca_2 / (1000 * 0.0069)))
Component sarco_Ca_pump
  values: i_CaP_max = 0 microA per cm2, k_CaP = 0.0002 milliM
  I_pCa = i_CaP_max * Ca_2 / 1000 / (Ca_2 / 1000 + k_CaP)
Component t_Cl_channel
  a_t = 1 / (1 + exp((vT - V_a) / A_a))
  J_Cl_t = vT * (Cl_i_t - Cl_o_t * exp(FF * vT / (RR * TT))) / (1 - exp(FF * vT / (RR * TT)))
  g_Cl_t = g_Cl_bar * a_t^4
  I_Cl_t = 0 * eta_Cl * g_Cl_t * J_Cl_t / 45
Component t_IR_channel
  K_R_t = K_t * exp((-del) * E_K_t * FF / (RR * TT))
  g_IR_bar_t = G_K * K_R_t^2 / (K_K + K_R_t^2)
  y_t = 1 - (1 + K_S * (1 + K_R_t^2 / K_K) / (S_i^2 * exp(2 * (1 - del) * vT * FF / (RR * TT))))^(-1)
  g_IR_t = g_IR_bar_t * y_t
  I_IR_t = 0 * eta_IR * g_IR_t * J_K_t / 50
Component t_DR_channel
  values: n_t = 0.0108657, h_K_t = 0.994514
  alpha_n_t = alpha_n_bar * (vT - V_n) / (1 - exp((-(vT - V_n)) / K_alpha_n))
  beta_n_t = beta_n_bar * exp((-(vT - V_n)) / K_beta_n)
  h_K_inf_t = 1 / (1 + exp((vT - V_h_K_inf) / A_h_K_inf))
  tau_h_K_t = 1 * exp((-(vT + 40)) / 25.75)
  d(n_t)/dtime = alpha_n_t * (1 - n_t) - beta_n_t * n_t
  d(h_K_t)/dtime = (h_K_inf_t - h_K_t) / tau_h_K_t
  g_DR_t = g_K_bar * n_t^4 * h_K_t
  I_DR_t = 0 * eta_DR * g_DR_t * J_K_t / 50
Component t_Na_channel
  values: m_t = 0.0404575, h_t = 0.455242, S_t = 0.541026
  alpha_h_t = alpha_h_bar * exp((-(vT - V_h)) / K_alpha_h)
  beta_h_t = beta_h_bar / (1 + exp((-(vT - V_h)) / K_beta_h))
  alpha_m_t = alpha_m_bar * (vT - V_m) / (1 - exp((-(vT - V_m)) / K_alpha_m))
  beta_m_t = beta_m_bar * exp((-(vT - V_m)) / K_beta_m)
  S_inf_t = 1 / (1 + exp((vT - V_S_inf) / A_S_inf))
  tau_S_t = 8571 / (0.2 + 5.65 * ((vT + V_tau) / 100)^2)
  J_Na_t = vT * (Na_i - Na_t * exp((-1) * FF * vT / (RR * TT))) / (1 - exp((-1) * FF * vT / (RR * TT)))
  d(m_t)/dtime = alpha_m_t * (1 - m_t) - beta_m_t * m_t
  d(h_t)/dtime = alpha_h_t * (1 - h_t) - beta_h_t * h_t
  d(S_t)/dtime = (S_inf_t - S_t) / tau_S_t
  g_Na_t = g_Na_bar * m_t^3 * h_t * S_t
  I_Na_t = 0 * eta_Na * g_Na_t * J_Na_t / 75
Component t_NaK_channel
  sig_t = 1 / 7 * (exp(Na_t / 67.3) - 1)
  f1_t = (1 + 0.12 * exp((-0.1) * vT * FF / (RR * TT)) + 0.04 * sig_t * exp((-vT) * FF / (RR * TT)))^(-1)
  I_NaK_bar_t = FF * J_NaK_bar / ((1 + K_m_K / K_t)^2 * (1 + K_m_Na / Na_i)^3)
  I_NaK_t = 0 * eta_NaK * I_NaK_bar_t * f1_t
Component t_Ca_channel
  values: g_Ca0_t = 0.05 milliS per cm2, E_Ca = 50 millivolt, d_t = 0.00804834
  d_t_infinity = 1 / (1 + exp((-24.6 - vT) / 11.3))
  tau_d_t = 80 * 1 / cosh((-0.031) * (vT + 37.1))
  alpha_d_t = d_t_infinity / tau_d_t
  beta_d_t = (1 - d_t_infinity) / tau_d_t
  d(d_t)/dtime = alpha_d_t * (1 - d_t) - beta_d_t * d_t
  g_Ca_t = g_Ca0_t * vT * 1 / (exp(0.117 * vT) - 1)
  I_Ca_t = 0 * g_Ca_t * d_t^2 * (vT - E_Ca)
Component t_Ca_background
  values: g_bca_t = 0.00025 milliS per cm2
  I_bCa_t = 0 * g_bca_t * (vT - E_Ca)
Component t_Na_Ca_exchanger
  values: k_NaCa = 1e-05 microA per cm2, n_NaCa = 3, d_NaCa = 0, gamma = 0.2, Ca_o = 2 milliM
  I_NaCa_t = 0 * k_NaCa * (exp(gamma * (n_NaCa - 2) * vT * FF / (RR * TT)) * Na_i^n_NaCa * Ca_o - exp((gamma - 1) * (n_NaCa - 2) * vT * FF / (RR * TT)) * Na_e^n_NaCa * Ca_1 / 1000) / ((1 + d_NaCa * (Ca_1 / 1000 * Na_e^n_NaCa + Ca_o * Na_i^n_NaCa)) * (1 + Ca_1 / (1000 * 0.0069)))
Component t_Ca_pump
  values: i_CaP_max = 0.009509 microA per cm2, k_CaP = 0.0002 milliM
  I_pCa_t = 0 * i_CaP_max * Ca_1 / 1000 / (Ca_1 / 1000 + k_CaP)
Component sternrios
  values: O_0 = 1.7247e-06, O_1 = 6.50397e-06, O_2 = 9.19759e-06, O_3 = 5.78079e-06, O_4 = 1.36248e-06, k_L = 0.002 per millisecond, k_Lm = 1000 per millisecond, f = 0.2, alpha1 = 0.2 per millisecond, K = 4.5 millivolt, Vbar = -20 millivolt, C_0 = 0.862351, C_1 = 0.130079, C_2 = 0.00735807, C_3 = 0.000184985, C_4 = 1.74398e-06
  k_C = 0.5 * alpha1 * exp((vT - Vbar) / (8 * K))
  k_Cm = 0.5 * alpha1 * exp((Vbar - vT) / (8 * K))
  d(C_0)/dtime = (-k_L) * C_0 + k_Lm * O_0 + (-4) * k_C * C_0 + k_Cm * C_1
  d(O_0)/dtime = k_L * C_0 + (-k_Lm) * O_0 + (-4) * k_C * O_0 / f + f * k_Cm * O_1
  d(C_1)/dtime = 4 * k_C * C_0 + (-k_Cm) * C_1 + (-k_L) * C_1 / f + f * k_Lm * O_1 + (-3) * k_C * C_1 + 2 * k_Cm * C_2
  d(O_1)/dtime = k_L * C_1 / f + (-k_Lm) * f * O_1 + 4 * k_C * O_0 / f + (-f) * k_Cm * O_1 + (-3) * k_C * O_1 / f + 2 * f * k_Cm * O_2
  d(C_2)/dtime = 3 * k_C * C_1 + (-2) * k_Cm * C_2 + (-k_L) * C_2 / f^2 + f^2 * k_Lm * O_2 + (-2) * k_C * C_2 + 3 * k_Cm * C_3
  d(O_2)/dtime = 3 * k_C * O_1 / f + (-2) * f * k_Cm * O_2 + k_L * C_2 / f^2 + (-k_Lm) * f^2 * O_2 + (-2) * k_C * O_2 / f + 3 * f * k_Cm * O_3
  d(C_3)/dtime = 2 * k_C * C_2 + (-3) * k_Cm * C_3 + (-k_L) * C_3 / f^3 + k_Lm * f^3 * O_3 + (-k_C) * C_3 + 4 * k_Cm * C_4
  d(O_3)/dtime = k_L * C_3 / f^3 + (-k_Lm) * f^3 * O_3 + 2 * k_C * O_2 / f + (-3) * k_Cm * f * O_3 + (-k_C) * O_3 / f + 4 * f * k_Cm * O_4
  d(C_4)/dtime = k_C * C_3 + (-4) * k_Cm * C_4 + (-k_L) * C_4 / f^4 + k_Lm * f^4 * O_4
  d(O_4)/dtime = k_C * O_3 / f + (-4) * f * k_Cm * O_4 + k_L * C_4 / f^4 + (-k_Lm) * f^4 * O_4
Component razumova
  values: nu_SR = 4.875 micromolar per millisecond micrometre3, K_SR = 1 micromolar, L_e = 2e-05 micrometre3 per millisecond, tau_R = 0.75 micrometre3 per millisecond, tau_SR_R = 0.75 micrometre3 per millisecond, L_x = 1.1 micrometre, R_R = 0.5 micrometre, SR_fract = 0.05, k_T_on = 0.04425 per micromolar per millisecond, k_T_off = 0.115 per millisecond, T_tot = 140 micromolar, k_P_on = 0.0417 per micromolar per millisecond, k_P_off = 0.0005 per millisecond, P_tot = 1500 micromolar, k_Mg_on = 3.3e-05 per micromolar per millisecond, k_Mg_off = 0.003 per millisecond, k_Cs_on = 4e-06 per micromolar per millisecond, k_Cs_off = 0.005 per millisecond, Cs_tot = 31000 micromolar, k_CATP_on = 0.15 per micromolar per millisecond, k_CATP_off = 30 per millisecond, k_MATP_on = 0.0015 per micromolar per millisecond, k_MATP_off = 0.15 per millisecond, tau_ATP = 0.375 micrometre3 per millisecond, tau_Mg = 1.5 micrometre3 per millisecond, k_0_on = 0 per millisecond, k_0_off = 0.15 per millisecond, k_Ca_on = 0.15 per millisecond, k_Ca_off = 0.05 per millisecond, f_o = 1.5 per millisecond, f_p = 15 per millisecond, h_o = 0.24 per millisecond, h_p = 0.18 per millisecond, g_o = 0.12 per millisecond, b_p = 2.867e-05 per millisecond, k_p = 3.62e-06 micrometre3 per millisecond, A_p = 1 per milliM3 per millisecond, B_p = 0.0001 per milliM2 per millisecond, PP = 6 milliM2, Ca_1 = 0.313818 micromolar, Ca_SR1 = 201.459 micromolar, Ca_2 = 0.0717221 micromolar, Ca_SR2 = 201.889 micromolar, Ca_T_2 = 3.7354 micromolar, Ca_P1 = 1053.78 micromolar, Ca_P2 = 525.832 micromolar, Mg_P1 = 405.955 micromolar, Mg_P2 = 886.273 micromolar, Ca_Cs1 = 4302.68 micromolar, Ca_Cs2 = 4310.58 micromolar, Ca_ATP1 = 0.662944 micromolar, Ca_ATP2 = 0.287943 micromolar, Mg_ATP1 = 7212.85 micromolar, Mg_ATP2 = 7212.86 micromolar, ATP1 = 786.491 micromolar, ATP2 = 786.855 micromolar, Mg1 = 916.676 micromolar, Mg2 = 916.673 micromolar, Ca_CaT2 = 0.0540922 micromolar, D_0 = 0.0161081 micromolar, D_1 = 0.0214551 micromolar, D_2 = 0.0495875 micromolar, A_1 = 0.00492722 micromolar, A_2 = 0.00394178 micromolar, P = 0.0166815 milliM, P_SR = 0.0167117 milliM, P_C_SR = 4.74748e-320 milliM, i2 = 300 micrometre3 per millisecond
  V_o = 0.95 * L_x * pi * R_R^2
  V_1 = 0.01 * V_o
  V_2 = 0.99 * V_o
  V_SR = SR_fract * L_x * pi * R_R^2
  V_SR1 = 0.01 * V_SR
  V_SR2 = 0.99 * V_SR
  T_0 = T_tot + -Ca_T_2 + -Ca_CaT2 + -D_0 + -D_1 + -D_2 + -A_1 + -A_2
  d(Ca_1)/dtime = i2 * (O_0 + O_1 + O_2 + O_3 + O_4) * (Ca_SR1 - Ca_1) / V_1 - nu_SR * Ca_1 / (Ca_1 + K_SR) / V_1 + L_e * (Ca_SR1 - Ca_1) / V_1 + (-tau_R) * (Ca_1 - Ca_2) / V_1 + -(k_P_on * Ca_1 * (P_tot + -Ca_P1 + -Mg_P1) + (-k_P_off) * Ca_P1) + -(k_CATP_on * Ca_1 * ATP1 + (-k_CATP_off) * Ca_ATP1) + (I_Ca_t + I_bCa_t + I_pCa_t + (-2) * I_NaCa_t) / (FF * tsi)
  d(Ca_SR1)/dtime = (-i2) * (O_0 + O_1 + O_2 + O_3 + O_4) * (Ca_SR1 - Ca_1) / V_SR1 + nu_SR * Ca_1 / (Ca_1 + K_SR) / V_SR1 + (-L_e) * (Ca_SR1 - Ca_1) / V_SR1 + (-tau_SR_R) * (Ca_SR1 - Ca_SR2) / V_SR1 + -(k_Cs_on * Ca_SR1 * (Cs_tot - Ca_Cs1) + (-k_Cs_off) * Ca_Cs1)
  d(Ca_2)/dtime = (-nu_SR) * Ca_2 / (Ca_2 + K_SR) / V_2 + L_e * (Ca_SR2 + -Ca_2) / V_2 + tau_R * (Ca_1 - Ca_2) / V_2 + -(k_T_on * Ca_2 * T_0 + (-k_T_off) * Ca_T_2 + k_T_on * Ca_2 * Ca_T_2 + (-k_T_off) * Ca_CaT2 + k_T_on * Ca_2 * D_0 + (-k_T_off) * D_1 + k_T_on * Ca_2 * D_1 + (-k_T_off) * D_2) + -(k_P_on * Ca_2 * (P_tot + -Ca_P2 + -Mg_P2) + (-k_P_off) * Ca_P2) + -(k_CATP_on * Ca_2 * ATP2 + (-k_CATP_off) * Ca_ATP2) + (-f_T) * (I_Ca_t + I_bCa_t + I_pCa_t + (-2) * I_NaCa_t) / (FF * tsi) - (I_Ca + I_bCa + I_pCa + (-2) * I_NaCa) / (FF * tsi2)
  Piecewise_Val_1 = {1 if P_SR * 0.001 / 1 * Ca_SR2 - PP > 0; otherwise 0}
  Piecewise_Val_2 = {1 if PP - P_SR * 0.001 / 1 * Ca_SR2 > 0; otherwise 0}
  d(Ca_SR2)/dtime = nu_SR * Ca_2 / (Ca_2 + K_SR) / V_SR2 + (-L_e) * (Ca_SR2 + -Ca_2) / V_SR2 + tau_SR_R * (Ca_SR1 + -Ca_SR2) / V_SR2 + -(k_Cs_on * Ca_SR2 * (Cs_tot + -Ca_Cs2) + (-k_Cs_off) * Ca_Cs2) - 1000 / 1 * (A_p * (P_SR * 0.001 / 1 * Ca_SR2 - PP) * Piecewise_Val_1 * 0.001 / 1 * P_SR * Ca_SR2 - B_p * P_C_SR * (PP - P_SR * 0.001 / 1 * Ca_SR2) * Piecewise_Val_2)
  d(Ca_T_2)/dtime = k_T_on * Ca_2 * T_0 + (-k_T_off) * Ca_T_2 + (-k_T_on) * Ca_2 * Ca_T_2 + k_T_off * Ca_CaT2 + (-k_0_on) * Ca_T_2 + k_0_off * D_1
  d(Ca_P1)/dtime = k_P_on * Ca_1 * (P_tot + -Ca_P1 + -Mg_P1) + (-k_P_off) * Ca_P1
  d(Ca_P2)/dtime = k_P_on * Ca_2 * (P_tot + -Ca_P2 + -Mg_P2) + (-k_P_off) * Ca_P2
  d(Mg_P1)/dtime = k_Mg_on * (P_tot + -Ca_P1 + -Mg_P1) * Mg1 + (-k_Mg_off) * Mg_P1
  d(Mg_P2)/dtime = k_Mg_on * (P_tot + -Ca_P2 + -Mg_P2) * Mg2 + (-k_Mg_off) * Mg_P2
  d(Ca_Cs1)/dtime = k_Cs_on * Ca_SR1 * (Cs_tot + -Ca_Cs1) + (-k_Cs_off) * Ca_Cs1
  d(Ca_Cs2)/dtime = k_Cs_on * Ca_SR2 * (Cs_tot + -Ca_Cs2) + (-k_Cs_off) * Ca_Cs2
  d(Ca_ATP1)/dtime = k_CATP_on * Ca_1 * ATP1 + (-k_CATP_off) * Ca_ATP1 + (-tau_ATP) * (Ca_ATP1 + -Ca_ATP2) / V_1
  d(Ca_ATP2)/dtime = k_CATP_on * Ca_2 * ATP2 + (-k_CATP_off) * Ca_ATP2 + tau_ATP * (Ca_ATP1 + -Ca_ATP2) / V_2
  d(Mg_ATP1)/dtime = k_MATP_on * Mg1 * ATP1 + (-k_MATP_off) * Mg_ATP1 + (-tau_ATP) * (Mg_ATP1 + -Mg_ATP2) / V_1
  d(Mg_ATP2)/dtime = k_MATP_on * Mg2 * ATP2 + (-k_MATP_off) * Mg_ATP2 + tau_ATP * (Mg_ATP1 + -Mg_ATP2) / V_2
  d(ATP1)/dtime = -(k_CATP_on * Ca_1 * ATP1 + (-k_CATP_off) * Ca_ATP1) + -(k_MATP_on * Mg1 * ATP1 + (-k_MATP_off) * Mg_ATP1) + (-tau_ATP) * (ATP1 + -ATP2) / V_1
  d(ATP2)/dtime = -(k_CATP_on * Ca_2 * ATP2 + (-k_CATP_off) * Ca_ATP2) + -(k_MATP_on * Mg2 * ATP2 + (-k_MATP_off) * Mg_ATP2) + tau_ATP * (ATP1 + -ATP2) / V_2
  d(Mg1)/dtime = -(k_Mg_on * (P_tot + -Ca_P1 + -Mg_P1) * Mg1 + (-k_Mg_off) * Mg_P1) + -(k_MATP_on * Mg1 * ATP1 + (-k_MATP_off) * Mg_ATP1) + (-tau_Mg) * (Mg1 + -Mg2) / V_1
  d(Mg2)/dtime = -(k_Mg_on * (P_tot + -Ca_P2 + -Mg_P2) * Mg2 + (-k_Mg_off) * Mg_P2) + -(k_MATP_on * Mg2 * ATP2 + (-k_MATP_off) * Mg_ATP2) + tau_Mg * (Mg1 + -Mg2) / V_2
  d(Ca_CaT2)/dtime = k_T_on * Ca_2 * Ca_T_2 + (-k_T_off) * Ca_CaT2 + (-k_Ca_on) * Ca_CaT2 + k_Ca_off * D_2
  d(D_0)/dtime = (-k_T_on) * Ca_2 * D_0 + k_T_off * D_1 + k_0_on * T_0 + (-k_0_off) * D_0
  d(D_1)/dtime = k_T_on * Ca_2 * D_0 + (-k_T_off) * D_1 + k_0_on * Ca_T_2 + (-k_0_off) * D_1 + (-k_T_on) * Ca_2 * D_1 + k_T_off * D_2
  d(D_2)/dtime = k_T_on * Ca_2 * D_1 + (-k_T_off) * D_2 + k_Ca_on * Ca_CaT2 + (-k_Ca_off) * D_2 + (-f_o) * D_2 + f_p * A_1 + g_o * A_2
  d(A_1)/dtime = f_o * D_2 + (-f_p) * A_1 + h_p * A_2 + (-h_o) * A_1
  d(A_2)/dtime = (-h_p) * A_2 + h_o * A_1 + (-g_o) * A_2
  d(P)/dtime = 0.001 / 1 * (h_o * A_1 - h_p * A_2) + (-1) * b_p * P + (-1) * k_p * (P - P_SR) / V_2
  d(P_SR)/dtime = k_p * (P - P_SR) / V_SR2 - 1 * (A_p * (P_SR * 0.001 / 1 * Ca_SR2 - PP) * Piecewise_Val_1 * 0.001 / 1 * P_SR * Ca_SR2 - B_p * P_C_SR * (PP - P_SR * 0.001 / 1 * Ca_SR2) * Piecewise_Val_2)
  d(P_C_SR)/dtime = 1 * (A_p * (P_SR * 0.001 / 1 * Ca_SR2 - PP) * Piecewise_Val_1 * 0.001 / 1 * P_SR * Ca_SR2 - B_p * P_C_SR * (PP - P_SR * 0.001 / 1 * Ca_SR2) * Piecewise_Val_2)